Organism: Escherichia coli (strain K12)

Sub-pathway: 2-dehydro-3-deoxy-D-gluconate from pectin
Step 4 of 5: 4-deoxy-L-threo-5-hexosulose-uronate ketol-isomerase, gene kduI (b2843), UniProt Q46938, EC 5.3.1.17
  5-dehydro-4-deoxy-D-glucuronate = 3-deoxy-D-glycero-2,5-hexodiulosonate [RHEA:23896]
  Cofactors: Zn(2+)
  Function: Catalyzes the isomerization of 5-dehydro-4-deoxy-D-glucuronate to 3-deoxy-D-glycero-2,5-hexodiulosonate (By similarity). Plays a role in the catabolism of hexuronates under osmotic stress conditions, likely substituting for the regular hexuronate degrading enzyme UxaC whose expression is repressed in these conditions (PubMed:23437267).

Pathway: pectin degradation (glycan metabolism) in Escherichia coli (strain K12).
